# SRP72
Organism: Homo sapiens

Complexes listed under this subunit:
- SRP72 x6 [PDB; PDB:5wrw]
- SRP72 x2, SRP19 x2, SRP68 x2 [PDB; PDB:5m73]
- HT_SC_Cluster55: SRP72, SSB, SRP19, SRP14, SRP54, SRP68 [Compleat]
- SRP72, SRP68 [Havugimana2012, PDB; PDB:8qvw, PDB:8qvx, PDB:5wrv, PDB:5m72]
- Signal recognition particle (SRP): SRP72, SRP19, SRP14, SRP54, SRP68 [Compleat; PMID 7925282]
- Signal recognition particle: SRP72, SRP19, SRP14, SRP9, SRP54, SRP68 [ComplexPortal; PMID 34208095, 14755292; PDB:5M72, PDB:5WRV, PDB:1MFQ, PDB:5M73, PDB:5AOX, PDB:1e8s, PDB:4UYJ, PDB:1E8O]